One subsystem of iCstr1054FB23 (BioModels MODEL2304270001), a genome-scale metabolic model of Corynebacterium striatum: 16 reactions and 15 genes.

1. N-acetylglucosamine kinase, EC 2.7.1.59
   N-Acetyl-D-glucosamine + ATP → N-Acetyl-D-glucosamine 6-phosphate + ADP + H+  (default)

2. N-acetylmuramate 6-phosphate hydrolase, EC 4.2.1.126
   N-acetylmuramate 6-phosphate + H2O → N-Acetyl-D-glucosamine 6-phosphate + D-Lactate  (default)

3. Galactokinase, EC 2.7.1.6
   ATP + D-Galactose ⇌ ADP + Alpha-D-Galactose 1-phosphate + H+  (default)
   Genes: I6I11_12500

4. Galactose 1 phosphate uridylyltransferase, EC 2.7.7.10, 2.7.7.64
   Alpha-D-Galactose 1-phosphate + H+ + UTP ⇌ Diphosphate + UDPgalactose  (default)
   Genes: I6I11_12495 or I6I11_04065

5. UDPglucose 4-epimerase, EC 5.1.3.2
   UDPglucose ⇌ UDPgalactose  (default)
   Genes: I6I11_03700

6. UDPglucose--hexose-1-phosphate uridylyltransferase, EC 2.7.7.12
   Alpha-D-Galactose 1-phosphate + UDPglucose ⇌ D-Glucose 1-phosphate + UDPgalactose  (default)
   Genes: I6I11_12495

7. UTP-glucose-1-phosphate uridylyltransferase (irreversible), EC 2.7.7.64, 2.7.7.9
   D-Glucose 1-phosphate + H+ + UTP → Diphosphate + UDPglucose  (default)
   Genes: I6I11_00150

8. Glucose-1-phosphate adenylyltransferase, EC 2.7.7.27
   ATP + D-Glucose 1-phosphate + H+ → ADPglucose + Diphosphate  (default)
   Genes: I6I11_01055

9. Mannose 1 phosphate guanylyltransferase, EC 2.7.7.13
   GTP + H+ + D-Mannose 1-phosphate → GDP-D-mannose + Diphosphate  (default)
   Genes: I6I11_12920

10. Mannose-1-phosphate guanylyltransferase (GDP), EC 2.7.7.22
   GDP + H+ + D-Mannose 1-phosphate → GDP-D-mannose + Phosphate  (default)
   Genes: I6I11_12920

11. Phosphoglucosamine mutase, EC 5.4.2.10
   D-Glucosamine 1-phosphate ⇌ D-Glucosamine 6-phosphate  (default)
   Genes: I6I11_11745

12. Phosphomannomutase, EC 5.4.2.8
   D-Mannose 1-phosphate ⇌ D-Mannose 6-phosphate  (default)
   Genes: I6I11_12940 or I6I11_05160

13. Mannose-6-phosphate isomerase, EC 5.3.1.8
   D-Mannose 6-phosphate ⇌ D-Fructose 6-phosphate  (default)
   Genes: I6I11_12980

14. UDP-N-acetyl-D-glucosamine 2-epimerase (Hydrolysis), EC 3.2.1.183, 5.1.3.14, 5.1.3.7
   H2O + UDP-N-acetyl-D-glucosamine ⇌ N-Acetyl-D-mannosamine + H+ + UDP  (default)
   Genes: I6I11_05305

15. UDP-N-acetylglucosamine 1-carboxyvinyltransferase, EC 2.5.1.7
   Phosphoenolpyruvate + UDP-N-acetyl-D-glucosamine → Phosphate + UDP-N-acetyl-3-O-(1-carboxyvinyl)-D-glucosamine  (default)
   Genes: I6I11_06525

16. UDP-N-acetylenolpyruvoylglucosamine reductase, EC 1.3.1.98
   H+ + NADPH + UDP-N-acetyl-3-O-(1-carboxyvinyl)-D-glucosamine → NADP+ + UDP-N-acetylmuramate  (default)
   Genes: I6I11_10615 or I6I11_01145

Subsystem: Amino sugar and nucleotide sugar metabolism